Pasteurellosis
KEGG disease H00306
Category: Bacterial infectious disease

Pasteurella species are gram-negative facultative anaerobic bacilli found in the animal's oral cavity. Most human infections are caused by dog or cat bites. Disseminated Pasteurella infections can lead to serious diseases including septic shock and meningitis mostly in infants and pregnant women.

## Pathogens
- Pasteurella multocida
- Pasteurella canis
- Pasteurella multocida subsp septica
- Pasteurella stomatis
- Pasteurella dagmatis

## Drugs
- Penicillin G potassium
- Penicillin G sodium

## Classification
- Human diseases in ICD-11 classification > 01 Certain infectious or parasitic diseases > Certain zoonotic bacterial diseases > 1B99  Pasteurellosis
- Genome-based classification of infectious diseases > Bacterial infections > Infections caused by other gamma proteobacteria

## Comment
- Pasteurella are usually not susceptible to dicloxacillin, cephalexin, clindamycin, or erythromycin.
- Potential virulence factors include capsular lipopolysaccharide, a cytotoxin, and iron acquisition proteins.

## Cross-references
- ICD-11: 1B99
- MeSH: D010326 D012766

## References
- Weber DJ et al. Pasteurella multocida infections. Report of 34 cases and review of the literature. Medicine (Baltimore) 63:133-54 (1984) PMID:6371440
- Oehler RL et al. Bite-related and septic syndromes caused by cats and dogs. Lancet Infect Dis 9:439-47 (2009) doi:10.1016/S1473-3099(09)70110-0
